Pathway: UMP biosynthesis via de novo pathway
Organism: Staphylococcus aureus (strain MSSA476)

Class: Pyrimidine metabolism

Sub-pathway: (S)-dihydroorotate from bicarbonate
Step 1 of 3: Carbamoyl phosphate synthase small chain, gene carA (SAS1136), UniProt Q6GA11, EC 6.3.5.5
  hydrogencarbonate + L-glutamine + 2 ATP + H2O = carbamoyl phosphate + L-glutamate + 2 ADP + phosphate + 2 H(+) [RHEA:18633]
  L-glutamine + H2O = L-glutamate + NH4(+) [RHEA:15889]
  Function: Small subunit of the glutamine-dependent carbamoyl phosphate synthetase (CPSase). CPSase catalyzes the formation of carbamoyl phosphate from the ammonia moiety of glutamine, carbonate, and phosphate donated by ATP, constituting the first step of 2 biosynthetic pathways, one leading to arginine and/or urea and the other to pyrimidine nucleotides. The small subunit (glutamine amidotransferase) binds and cleaves glutamine to supply the large subunit with the substrate ammonia.
  Evidence for the pathway: by sequence model
Step 1 of 3: Carbamoyl phosphate synthase large chain, gene carB (SAS1137), UniProt Q6GA10, EC 6.3.4.16, 6.3.5.5
  hydrogencarbonate + L-glutamine + 2 ATP + H2O = carbamoyl phosphate + L-glutamate + 2 ADP + phosphate + 2 H(+) [RHEA:18633]
  hydrogencarbonate + NH4(+) + 2 ATP = carbamoyl phosphate + 2 ADP + phosphate + 2 H(+) [RHEA:18029]
  Cofactors: Mg(2+), Mn(2+)
  Function: Large subunit of the glutamine-dependent carbamoyl phosphate synthetase (CPSase). CPSase catalyzes the formation of carbamoyl phosphate from the ammonia moiety of glutamine, carbonate, and phosphate donated by ATP, constituting the first step of 2 biosynthetic pathways, one leading to arginine and/or urea and the other to pyrimidine nucleotides. The large subunit (synthetase) binds the substrates ammonia (free or transferred from glutamine from the small subunit), hydrogencarbonate and ATP and carries out an ATP-coupled ligase reaction, activating hydrogencarbonate by forming carboxy phosphate which reacts with ammonia to form carbamoyl phosphate.
  Evidence for the pathway: by sequence model
Step 2 of 3: Aspartate carbamoyltransferase catalytic subunit, gene pyrB (SAS1134), UniProt Q6GA13, EC 2.1.3.2
  carbamoyl phosphate + L-aspartate = N-carbamoyl-L-aspartate + phosphate + H(+) [RHEA:20013]
  Function: Catalyzes the condensation of carbamoyl phosphate and aspartate to form carbamoyl aspartate and inorganic phosphate, the committed step in the de novo pyrimidine nucleotide biosynthesis pathway.
  Evidence for the pathway: by sequence model
Step 3 of 3: Dihydroorotase, gene pyrC (SAS1135), UniProt Q6GA12, EC 3.5.2.3
  (S)-dihydroorotate + H2O = N-carbamoyl-L-aspartate + H(+) [RHEA:24296]
  Cofactors: Zn(2+)
  Evidence for the pathway: by sequence model

Sub-pathway: UMP from orotate
Step 1 of 2: Orotate phosphoribosyltransferase, gene pyrE (SAS1139), UniProt Q6GA08, EC 2.4.2.10
  orotidine 5'-phosphate + diphosphate = orotate + 5-phospho-alpha-D-ribose 1-diphosphate [RHEA:10380]
  Cofactors: Mg(2+)
  Evidence for the pathway: by sequence model
Step 2 of 2: Orotidine 5'-phosphate decarboxylase, gene pyrF (SAS1138), UniProt Q6GA09, EC 4.1.1.23
  orotidine 5'-phosphate + H(+) = UMP + CO2 [RHEA:11596]
  Function: Catalyzes the decarboxylation of orotidine 5'-monophosphate (OMP) to uridine 5'-monophosphate (UMP).
  Evidence for the pathway: by sequence model
